microRNA: hsa-miR-1261
Species: Mus musculus
Database: miRTarBase
Content: experimentally tested microRNA to target interactions; genes are those of the organism named

Weak evidence from HITS-CLIP聽, PMID 24038734 (1):
- Rgs4 (regulator of G-protein signaling 4)
